Angiotensin_II-stimulated_signaling_through_G_proteins_and_beta-arrestin
Source: PANTHER, through Pathway Commons. Organism: Homo sapiens.
Genes (49): AGT, AGTR1, ARRB1, ARRB2, BLNK, BTK, EGR1, ELK1, GNAQ, GNB1, GNB2, GNB3, GNB4, GNB5, GNG10, GNG11, GNG3, GNG4, GNG7, GNG8, GNGT2, GRB2, GRK2, GRK3, GRK5, GRK6, ITPR1, ITPR2, ITPR3, MAP2K1, MAP2K2, MAPK1, MAPK3, PLCB1, PLCB2, PLCB3, PLCB4, PLCD1, PLCD4, PLCE1, PLCG1, PLCG2, PLCL1, PLCZ1, PRKCA, PRKCB, RAF1, SOS1, SOS2
Small molecules (4): 1-phosphatidyl-1D-myo-inositol 4,5-bisphosphate; 1D-myo-inositol 1,4,5-trisphosphate; calcium(2+); diglyceride
The pairs below are inferred automatically from reactions and complexes. Any citations are for those, not for the pair itself.

Binary relations derived from the pathway's reactions:
1D-myo-inositol 1,4,5-trisphosphate affects ITPR1 [PMID 13678960, 15343367, 33408296]; ITPR2; ITPR3 [PMID 13678960, 15343367].
diglyceride affects PRKCA [PMID 13678960].
calcium(2+) affects PRKCA.
AGTR1 changes the state of ARRB1, ARRB2, RAF1.
ARRB2 changes the state of RAF1.
BLNK changes the state of ITPR1 [PMID 1374290, 1376928, 1599430, 1705565, 2011584, 2841328 and 5 more]; PRKCB [PMID 1319997, 1374290, 1376928, 1599430, 1705565, 1708307 and 39 more].
BTK changes the state of ITPR1 [PMID 1374290, 1376928, 1599430, 1705565, 2011584, 2841328 and 10 more]; PRKCB [PMID 1319997, 1374290, 1376928, 1599430, 1705565, 1708307 and 45 more].
ELK1 changes the state of EGR1.
GNAQ changes the state of PLCB1, PLCB3 [PMID 1328213, 8316840, 9115251, 12039967]; PLCB2 [PMID 1328213, 8316840, 9115251, 10766244, 10779527, 12039967 and 2 more].
Each of GNB1, GNB2, GNB3, GNB4, GNB5, GNG10, GNG11, GNG3, GNG4, GNG7, GNG8, GNGT2 changes the state of GRK2, GRK3.
GRB2 changes the state of ITPR1 [PMID 1374290, 1376928, 1599430, 1705565, 2011584, 2841328 and 10 more]; PRKCB [PMID 1334462, 1374290, 1376928, 1599430, 1705565, 2011584 and 23 more].
Each of GRK2, GRK3 changes the state of AGT, AGTR1.
Each of GRK5, GRK6 changes the state of AGT, GNAQ, GNB1, GNB2, GNB3, GNB4, GNB5, GNG10, GNG11, GNG3, GNG4, GNG7, GNG8, GNGT2.
Each of ITPR1, ITPR2, ITPR3 changes the state of PRKCA [PMID 1693919, 10395542, 10858654, 11413485, 12086864, 12471263 and 11 more].
MAP2K1 changes the state of MAPK1 [PMID 1330321, 1381507, 3287375, 7559390, 7651428, 7898932 and 983 more]; MAPK3 [PMID 1330321, 1381507, 1835084, 3287375, 7535768, 7559390 and 1109 more].
MAP2K2 changes the state of MAPK1 [PMID 1330321, 1381507, 3287375, 7559390, 7651428, 7898932 and 154 more]; MAPK3 [PMID 1330321, 1381507, 1835084, 3287375, 7535768, 7559390 and 1099 more].
Each of MAPK1, MAPK3 changes the state of ELK1 [PMID 7588619, 7889942, 8007980, 8262053, 8386592, 8477450 and 45 more].
Each of PLCB1, PLCB2, PLCB3 changes the state of ITPR1 [PMID 1333955, 1374290, 1376928, 1599430, 1644792, 1705565 and 26 more]; PRKCB [PMID 1319997, 1333955, 1374290, 1376928, 1599430, 1644792 and 60 more].
PLCB4 changes the state of ITPR1 [PMID 1333955, 1644792, 2550068, 2841328, 7612269, 7890667 and 18 more]; PRKCB [PMID 1333955, 1644792, 2550068, 2841328, 7612269, 7890667 and 24 more].
Each of PLCD1, PLCE1, PLCZ1 changes the state of ITPR1 [PMID 1333955, 1644792, 2550068, 2841328, 7890667, 8407970 and 14 more]; PRKCB [PMID 1333955, 1644792, 2550068, 2841328, 7890667, 8387275 and 19 more].
PLCD4 changes the state of ITPR1 [PMID 11413485, 15037625, 15140260, 17429043]; PRKCB.
PLCG1 changes the state of ITPR1 [PMID 1333955, 1644792, 2550068, 2841328, 7612269, 7890667 and 18 more]; PRKCB [PMID 1319997, 1333955, 1644792, 1708307, 2550068, 2558572 and 54 more].
PLCG2 changes the state of ITPR1 [PMID 1333955, 1374290, 1376928, 1599430, 1644792, 1705565 and 26 more]; PRKCB [PMID 1319997, 1333955, 1334462, 1374290, 1376928, 1599430 and 63 more].
Each of PLCL1, SOS2 changes the state of ITPR1, PRKCB.
PRKCA changes the state of RAF1 [PMID 1386920, 7935389, 8321321, 8349614, 8637718, 10341237 and 29 more].
RAF1 changes the state of MAP2K1 [PMID 1330321, 7565670, 7565795, 7706312, 7731720, 7731726 and 200 more]; MAP2K2 [PMID 7565670, 7565795, 7706312, 7731720, 7760801, 7760835 and 78 more].
SOS1 changes the state of ITPR1 [PMID 1374290, 1376928, 1599430, 1705565, 2011584, 2841328 and 10 more]; PRKCB [PMID 1374290, 1376928, 1599430, 1705565, 2011584, 2841328 and 16 more].
Each of GRK5, GRK6 controls phosphorylation of AGTR1.
MAP2K1 controls phosphorylation of MAPK1 [PMID 1330321, 1381507, 7559390, 7651428, 7898932, 7992057 and 938 more]; MAPK3 [PMID 1330321, 1381507, 1835084, 7535768, 7559390, 7651428 and 1060 more].
MAP2K2 controls phosphorylation of MAPK1 [PMID 1330321, 1381507, 7559390, 7651428, 7898932, 7992057 and 110 more]; MAPK3 [PMID 1330321, 1381507, 1835084, 7535768, 7559390, 7651428 and 1059 more].
Each of MAPK1, MAPK3 controls phosphorylation of ELK1 [PMID 7588619, 7889942, 8007980, 8262053, 8386592, 8477450 and 42 more].
PRKCA controls phosphorylation of RAF1 [PMID 1386920, 7935389, 8321321, 8349614, 8637718, 10341237 and 25 more].
RAF1 controls phosphorylation of MAP2K1 [PMID 1330321, 7706312, 7731720, 7731726, 7760835, 7898932 and 163 more]; MAP2K2 [PMID 7706312, 7731720, 7760835, 7898932, 8223433, 8607979 and 39 more].
1-phosphatidyl-1D-myo-inositol 4,5-bisphosphate is consumed under control of BLNK, BTK, GRB2, SOS1, SOS2; PLCB1 [PMID 11672421, 11752597, 15219998, 15343367, 17376402]; PLCB2 [PMID 1644792, 11672421, 11752597, 15219998, 15343367, 17376402]; PLCB3, PLCB4 [PMID 1644792, 2167438, 7607669, 7612006, 7633416, 7789993 and 21 more]; PLCD1 [PMID 1644792, 2167438, 7607669, 7612006, 7633416, 7789993 and 17 more]; PLCD4, PLCE1, PLCL1, PLCZ1 [PMID 1644792, 2167438, 7607669, 7612006, 7633416, 7789993 and 16 more]; PLCG1 [PMID 1644792, 2167438, 7486687, 7607669, 7612006, 7633416 and 27 more]; PLCG2 [PMID 1644792, 2167438, 7607669, 7612006, 7633416, 7789993 and 26 more].
1-phosphatidyl-1D-myo-inositol 4,5-bisphosphate is used to produce 1D-myo-inositol 1,4,5-trisphosphate [PMID 7486687, 10579907, 11399424, 11672421, 11752597, 13678960 and 5 more]; diglyceride [PMID 1644792, 2167438, 7486687, 7607669, 7612006, 7633416 and 28 more].
BLNK controls production of 1D-myo-inositol 1,4,5-trisphosphate [PMID 1319997, 1708307, 2558572, 3144974, 8125934, 8316840 and 20 more]; diglyceride.
BTK controls production of 1D-myo-inositol 1,4,5-trisphosphate [PMID 1319997, 1708307, 2558572, 3144974, 8125934, 8316840 and 20 more]; diglyceride [PMID 7612269, 8034732, 11048639, 11118617, 11395409].
GRB2 controls production of 1D-myo-inositol 1,4,5-trisphosphate; diglyceride [PMID 1334462, 2196173, 7612269, 8034732, 11048639, 11118617 and 2 more].
Each of PLCB1, PLCB2 controls production of 1D-myo-inositol 1,4,5-trisphosphate [PMID 1319997, 1328213, 1708307, 2558572, 3144974, 7683662 and 35 more]; diglyceride [PMID 7612269, 8034732, 11048639, 11118617, 11395409, 11672421 and 4 more].
PLCB3 controls production of 1D-myo-inositol 1,4,5-trisphosphate [PMID 1319997, 1328213, 1708307, 2558572, 3144974, 7683662 and 35 more]; diglyceride [PMID 1644792, 2167438, 7607669, 7612006, 7612269, 7633416 and 25 more].
PLCB4 controls production of 1D-myo-inositol 1,4,5-trisphosphate [PMID 11672421, 11752597, 15219998, 15343367, 17376402]; diglyceride [PMID 1644792, 2167438, 7607669, 7612006, 7612269, 7633416 and 25 more].
Each of PLCD1, PLCD4, PLCE1, PLCL1, PLCZ1 controls production of 1D-myo-inositol 1,4,5-trisphosphate; diglyceride [PMID 1644792, 2167438, 7607669, 7612006, 7633416, 7789993 and 16 more].
PLCG1 controls production of 1D-myo-inositol 1,4,5-trisphosphate [PMID 1319997, 1708307, 2558572, 3144974, 7486687, 8050374 and 34 more]; diglyceride [PMID 1644792, 2167438, 7486687, 7607669, 7612006, 7612269 and 31 more].
PLCG2 controls production of 1D-myo-inositol 1,4,5-trisphosphate [PMID 1319997, 1708307, 2558572, 3144974, 8125934, 8316840 and 28 more]; diglyceride [PMID 1334462, 1644792, 2167438, 2196173, 7607669, 7612006 and 31 more].
SOS1 controls production of 1D-myo-inositol 1,4,5-trisphosphate; diglyceride [PMID 7612269, 8034732, 11048639, 11118617, 11395409].
SOS2 controls production of 1D-myo-inositol 1,4,5-trisphosphate, diglyceride.
Each of ITPR1, ITPR2, ITPR3 controls transport of the chemical calcium(2+) [PMID 1693919, 11413485, 12471263, 15545263, 16920709, 17429043 and 5 more].
Found in complexes with one another: AGT, AGTR1, GNAQ, GNB1, GNG10 [PMID 14734786, 15004227, 25733868].
Found in complexes with one another: AGT, AGTR1, GNAQ, GNB2, GNG11 [PMID 25733868].
Found in complexes with one another: AGT, AGTR1, GNAQ, GNB3, GNG3 [PMID 14734786, 25733868].
Found in complexes with one another: AGT, AGTR1, GNAQ, GNB4, GNG4 [PMID 25733868].
Found in complexes with one another: AGT, AGTR1, GNAQ, GNB5, GNG7 [PMID 14734786, 25733868].
Found in complexes with one another: AGT, AGTR1, GNAQ, GNB1, GNG8 [PMID 25733868].
Found in complexes with one another: AGT, AGTR1, GNAQ, GNB1, GNGT2 [PMID 14734786].
Found in complexes with one another: AGTR1, ARRB2.
Found in complexes with one another: GNB1, GNG11 [PMID 25733868].
Found in complexes with one another: GNB1, GNG3 [PMID 25733868].
Found in complexes with one another: GNB1, GNG4 [PMID 25733868].
Found in complexes with one another: GNB1, GNG7 [PMID 25733868].
Found in complexes with one another: GNB2, GNG10 [PMID 25733868].
Found in complexes with one another: GNB2, GNG3 [PMID 25733868].
Found in complexes with one another: GNB2, GNG4 [PMID 25733868].
Found in complexes with one another: GNB2, GNG7 [PMID 25733868].
Found in complexes with one another: GNB2, GNG8 [PMID 25733868].
Found in complexes with one another: GNB2, GNGT2.
Found in complexes with one another: GNB3, GNG10 [PMID 25733868].
Found in complexes with one another: GNB3, GNG11 [PMID 25733868].
Found in complexes with one another: GNB3, GNG4 [PMID 25733868].
Found in complexes with one another: GNB3, GNG7 [PMID 25733868].
Found in complexes with one another: GNB3, GNG8 [PMID 25733868].
Found in complexes with one another: GNB3, GNGT2 [PMID 14734786].
Found in complexes with one another: GNB4, GNG10 [PMID 25733868].
Found in complexes with one another: GNB4, GNG11 [PMID 25733868].
Found in complexes with one another: GNB4, GNG3 [PMID 25733868].
Found in complexes with one another: GNB4, GNG7 [PMID 25733868].
Found in complexes with one another: GNB4, GNG8 [PMID 25733868].
Found in complexes with one another: GNB4, GNGT2.
Found in complexes with one another: GNB5, GNG10 [PMID 25733868].
Found in complexes with one another: GNB5, GNG11 [PMID 25733868].
Found in complexes with one another: GNB5, GNG3 [PMID 25733868].
Found in complexes with one another: GNB5, GNG4 [PMID 25733868].
Found in complexes with one another: GNB5, GNG8 [PMID 25733868].
Found in complexes with one another: GNB5, GNGT2 [PMID 14734786].